Pathway figure: Bypassing the Resistance Mechanisms of the Tumor Ecosystem by Targeting the Endoplasmic Reticulum Stress Pathway Using Ruthenium- and Osmium-Based Organometallic Compounds: An Exciting Long-Term Collaboration with Dr. Michel Pfeffer
Paper: Bypassing the Resistance Mechanisms of the Tumor Ecosystem by Targeting the Endoplasmic Reticulum Stress Pathway Using Ruthenium- and Osmium-Based Organometallic Compounds: An Exciting Long-Term Collaboration with Dr. Michel Pfeffer. Christian Gaiddon, et al. Molecules. 2021 Sep;26(17):5386. PMC8434532, F4
Automatic matches of the figure's words to Homo sapiens gene names (unchecked): ATF4, EIF2A, ATF6, XBP1

Caption: Reticulum endoplasmic stress response pathway. Designed with Biorender.
